Ligand: nimacimab
Type: antibody

Targets:
- CB1 receptor [CNR1] (antibody, antagonist; pIC50 7.2; human)
- CB1 receptor [CNR1] (antibody, antagonist; pKB 7.5; human)